Organism: Pseudomonas aeruginosa PAO1
General function: organic phosphonate catabolic process
Specific function: Catalyzes the breakage of the C-P bond in alpha-D-ribose 1-methylphosphonate 5-phosphate (PRPn) forming alpha-D-ribose 1,2-cyclic phosphate 5-phosphate (PRcP).

## Pathways
Phosphonate and phosphinate metabolism (pae00440)

## Metabolites
alpha-D-Ribose 1,2-cyclic phosphate 5-phosphate; alpha-D-Ribose 1-methylphosphonate 5-phosphate; Methane

## Gene Ontology
Function: 4 iron, 4 sulfur cluster binding; alkylphosphonate transport; lyase activity; metal ion binding; organic phosphonate catabolic process

Protein: Alpha-D-ribose 1-methylphosphonate 5-phosphate C-P lyase (phnJ, PA3377)